Haiman2020 - Full Kinase Regulatory Model of Erythrocyte Glycolysis (BioModels MODEL2012150001): Reactions with no subsystem
Organism: an unnamed organism
18 reactions.

1. Glucose-6-phosphate isomerase (PGI), EC 5.3.1.9
   D-Glucose 6-phosphate <-> D-Fructose 6-phosphate  (cytosol)

2. Fructose-bisphosphate aldolase (FBA), EC 4.1.2.13
   D-Fructose 1,6-bisphosphate <-> Dihydroxyacetone phosphate + Glyceraldehyde 3-phosphate  (cytosol)

3. Triose-phosphate isomerase (TPI), EC 5.3.1.1
   Dihydroxyacetone phosphate <-> Glyceraldehyde 3-phosphate  (cytosol)

4. Glyceraldehyde-3-phosphate dehydrogenase (GAPD), EC 1.2.1.12, 1.2.1.59
   Glyceraldehyde 3-phosphate + Nicotinamide adenine dinucleotide + Phosphate <-> 3-Phospho-D-glyceroyl phosphate + H+ + Nicotinamide adenine dinucleotide - reduced  (cytosol)

5. Phosphoglycerate kinase (PGK), EC 2.7.2.3
   3-Phospho-D-glyceroyl phosphate + ADP <-> 3-Phospho-D-glycerate + ATP  (cytosol)

6. Phosphoglycerate mutase (PGM), EC 5.4.2.1, 5.4.2.11, 5.4.2.12
   3-Phospho-D-glycerate <-> D-Glycerate 2-phosphate  (cytosol)

7. Enolase (ENO), EC 4.2.1.11
   D-Glycerate 2-phosphate <-> H2O + Phosphoenolpyruvate  (cytosol)

8. Diphosphoglycerate phosphatase (DPGase)
   2,3-Disphospho-D-glycerate + H2O <-> 3-Phospho-D-glycerate + Phosphate  (cytosol)

9. Diphosphoglyceromutase (DPGM), EC 5.4.2.4
   3-Phospho-D-glyceroyl phosphate <-> 2,3-Disphospho-D-glycerate + H+  (cytosol)

10. Hemoglobin-23dpg binding (HBDPG)
   2,3-Disphospho-D-glycerate + Hemoglobin <-> Deoxyhemoglobin  (cytosol)

11. L-lactate dehydrogenase (LDH_L), EC 1.1.1.27
   H+ + Nicotinamide adenine dinucleotide - reduced + Pyruvate <-> L-Lactate + Nicotinamide adenine dinucleotide  (cytosol)

12. Adenylate kinase (ADK1), EC 2.7.4.3
   2 ADP <-> AMP + ATP  (cytosol)

13. ATP maintenance requirement (ATPM), EC 3.6.1.15, 3.6.1.3, 3.6.1.5
   ATP + H2O <-> ADP + H+ + Phosphate  (cytosol)

14. Demand NADH (DM_nadh), EC 1.8.1.15
   Nicotinamide adenine dinucleotide - reduced <-> H+ + Nicotinamide adenine dinucleotide  (cytosol)

15. Oxygen Loading (1) (HBO1)
   Hemoglobin + Oxygen <-> Oxyhemoglobin (1)  (cytosol)

16. Oxygen Loading (2) (HBO2)
   Oxyhemoglobin (1) + Oxygen <-> Oxyhemoglobin (2)  (cytosol)

17. Oxygen Loading (3) (HBO3)
   Oxyhemoglobin (2) + Oxygen <-> Oxyhemoglobin (3)  (cytosol)

18. Oxygen Loading (4) (HBO4)
   Oxyhemoglobin (3) + Oxygen <-> Oxyhemoglobin (4)  (cytosol)